cephamycin C biosynthesis

Organisms with evidence: Streptomyces clavuligerus
Source: MetaCyc
The source copy stores no step order; order and directions below are inferred from shared metabolites.

Steps:
1. deacetylcephalosporin C + carbamoyl phosphate => O-carbamoyl-deacetylcephalosporin C + phosphate (EC 2.1.3.7; RXN-8810)
   enzyme: 3-hydroxymethylcephem O-carbamoyltransferase [Streptomyces clavuligerus], encoded by cmcH (O85728); activated by Mn2+, Mg2+, ATP; inhibited by ammonium sulfate, diphosphate, sodium chloride
2. O-carbamoyl-deacetylcephalosporin C + H2O + an oxidized unknown electron carrier => 7-α-hydroxy-O-carbamoyl-deacetylcephalosporin C + a reduced unknown electron carrier (RXN-8811)
   enzyme: O-carbamoyl-deacetylcephalosporin C hydroxylase [Streptomyces clavuligerus], encoded by cmcI (B5GLB3)
3. S-adenosyl-L-methionine + 7-α-hydroxy-O-carbamoyl-deacetylcephalosporin C => H+ + cephamycin C + S-adenosyl-L-homocysteine (RXN-8812)
   enzyme: 7-α-hydroxy-O-carbamoyl-deacetylcephalosporin C methyl transferase, gene not recorded

Genes (2): cmcH, cmcI

Identifier: PWY-5633
Pathway class: Antibiotic Biosynthesis
Part of: superpathway of penicillin, cephalosporin and cephamycin biosynthesis
Expected taxonomic range: Bacteria
